Pathway figure: Ferroptosis-mediated cell type-specific damage in DR
Paper: Ferroptosis-Mediated Cell-Specific Damage: Molecular Cascades and Therapeutic Breakthroughs in Diabetic Retinopathy. Yan Chen, et al. Antioxidants (Basel). 2026 Jan;15(1). PMC12838136, F4
Automatic matches of the figure's words to Homo sapiens gene names (unchecked): VCAM1, RPE, HMGB1, GPX4, GFAP, SLC7A11

Caption: Ferroptosis-mediated cell type-specific damage in DR. Retinal Microvascular Endothelial Cells (RMECs): Early-stage alterations include inflammation (upregulation of ICAM-1/VCAM-1), mitochondrial apoptosis (Bax/cytochrome c), and ferroptosis, leading to the breakdown of the blood-retinal barrier (BRB). In the late stage, hypoxia drives aberrant proliferation and migration (mediated by VEGF/HMGB1/Gpr124), resulting in pathological neovascularization. Key genes (e.g., P53, HIF1A) and signaling pathways (e.g., HIF-1, FoxO, MAPK) are involved in these processes. Müller Cells: These cells undergo gliosis (increased GFAP expression) and overproduce factors like VEGF, thereby amplifying inflammatory responses, promoting vascular leakage, and contributing to neovascularization. Their function is critically regulated by HIF-1. Retinal Pigment Epithelial Cells (RPECs): These cells face high glucose-induced mitochondrial dysfunction, oxidative stress, and ferroptosis (evidenced by elevated Fe2+/MDA and inhibited GSH/GPX4). Furthermore, inflammatory cytokines (e.g., TNF-α) can upregulate mitophagy, exacerbating cell death. Photoreceptor Cells: These cells exhibit metabolic disturbances, increased ROS production, and undergo both apoptosis and ferroptosis. Their function is influenced by factors such as HIF-1α, Wnt signaling, and IL-17A
